The Trans Membrane Protein TMEM218 (TMEM218) Family (TC 9.B.438)

Transporter Classification Database family. Class 9: Incompletely Characterized Transport Systems; subclass 9.B: Putative transport proteins.

The Trans Membrane Protein TMEM218 (TMEM218) Family

Most members of the TMEM218 (TM218) Family are small proteins of about 100 - 150 aas with 3 TMSs in a 2 + 1 TMS arrangement. Some are larger with or without more TMSs. They may be involved in ciliary biogenesis or function in eukaryotes. They are primarily found in metazoa, but some are found in Chlorophyta (Viridiplantae).